A KEGG ortholog group

Reactions catalysed:
ATP + N-Methylhydantoin + 2 H2O <=> ADP + Orthophosphate + N-Carbamoylsarcosine (R03187)

Pathways:
Arginine and proline metabolism (map00330)
Metabolic pathways (map01100)

Functional classification:
Enzymes > 3. Hydrolases > 3.5  Acting on carbon-nitrogen bonds, other than peptide bonds > 3.5.2  In cyclic amides > 3.5.2.14  N-methylhydantoinase (ATP-hydrolysing)

Name of this ortholog: N-methylhydantoinase B
KEGG ortholog K01474
Symbol: hyuB
EC: 3.5.2.14

Cross-references:
COG: COG0146
GO: 0047423

References:
Watabe K et al. Cloning and sequencing of the genes involved in the conversion of 5-substituted hydantoins to the corresponding L-amino acids from the native plasmid of  Pseudomonas sp. strain NS671. J Bacteriol 174:962-9 (1992) PMID:1732229
